Candidate Homo sapiens genes, from OCR of the figure and alias matching: CTNNB1, GSK3B, BACE1
Candidate Mus musculus genes, from OCR of the figure and alias matching: Ctnnb1, Gsk3b, Bace1, ac

Caption: Cannabinoids counteract AD neuropathology exacerbated by stress. In direct opposition to (chronic) stress-responsive intracellular signaling cascades such as those downstream of the adrenergic receptors (ARs) or CRFR1, Cannabinoids inhibit cell signaling cascades that promote neuronal cell death. A major effector engaged by cannabidiol (CBD) exposure is the Wnt/β-catenin pathway. By binding its cognate receptor and co-receptor, Wnt increases the level of stable intracellular β-catenin proteins. β-catenin then goes on to inhibit GSK3β, the enzyme responsible for the upregulation of tau-phosphorylation, inhibit the beta-secretase (BACE-1), and promote the neuroprotective alpha-secretase cleavage of APP (not depicted here). Moreover, activation of CB1 receptors (CB1R) can counteract excessive stimulatory G-alpha subunit signaling by inhibiting adenylyl cyclase (AC) activity. By engaging the mitogen activated protein kinase (MAPK) and Akt pathways, CB1R signaling instead promotes the production and release of protective, cell survival factors.
Paper: Targeting the cannabinoid system to counteract the deleterious effects of stress in Alzheimer’s disease. Ronnie D. Shade, et al. Front Aging Neurosci. 2022;14:949361. PMC9577232, F6
Pathway figure: Targeting the cannabinoid system to counteract the deleterious effects of stress in Alzheimer’s disease
